Relations of Homo sapiens PCYT1B in Recon X, through Pathway Commons
Pathway Commons derived these pairs by rule from the database's reactions. Any PMIDs belong to those reactions, and may not test the pair.

PCYT1B catalyses a step that follows the step catalysed by CHKA [PMID 9593753, 17007874, 19915674]; CHKB [PMID 9593753, 17007874, 19915674]; CMPK1 [PMID 10462544, 11912132]; CTPS1 [PMID 9593753, 10899599, 16179339, 16820675]; CTPS2 [PMID 9593753, 10899599, 16179339, 16820675]; CYP27A1 [PMID 2403362]; NME1 [PMID 9924799]; NME2 [PMID 9924799]; NME3; NME6; QPRT [PMID 422125, 1577759, 4288894, 4803836, 9689047].
PCYT1B catalyses a step that precedes the step catalysed by CEPT1 [PMID 226153, 8244986, 9593753, 10191259, 10893425, 12216837 and 1 more]; CHPT1 [PMID 9593753, 10191259, 10893425, 12216837, 12221122]; SELENOI.
PCYT1B controls consumption of 2-trimethylaminoethylphosphonic acid; CTP(4-) [PMID 9593753]; choline phosphate(1-).
PCYT1B controls production of CDP-choline [PMID 9593753]; CMP-2-trimethylaminoethylphosphonate.